Pathway: ADP-L-glycero-beta-D-manno-heptose biosynthesis
Organism: Shewanella baltica (strain OS195)

Class: Nucleotide-sugar biosynthesis

Sub-pathway: ADP-L-glycero-beta-D-manno-heptose from D-glycero-beta-D-manno-heptose 7-phosphate
Step 1 of 4: Bifunctional protein HldE, gene hldE (Sbal195_0946), UniProt A9L2P0, EC 2.7.1.167, 2.7.7.70
  D-glycero-beta-D-manno-heptose 7-phosphate + ATP = D-glycero-beta-D-manno-heptose 1,7-bisphosphate + ADP + H(+) [RHEA:27473]
  D-glycero-beta-D-manno-heptose 1-phosphate + ATP + H(+) = ADP-D-glycero-beta-D-manno-heptose + diphosphate [RHEA:27465]
  Function: Catalyzes the phosphorylation of D-glycero-D-manno-heptose 7-phosphate at the C-1 position to selectively form D-glycero-beta-D-manno-heptose-1,7-bisphosphate.
  Function: Catalyzes the ADP transfer from ATP to D-glycero-beta-D-manno-heptose 1-phosphate, yielding ADP-D-glycero-beta-D-manno-heptose.
  Evidence for the pathway: by sequence model
Step 3 of 4: Bifunctional protein HldE, gene hldE (Sbal195_0946), UniProt A9L2P0, EC 2.7.1.167, 2.7.7.70
  D-glycero-beta-D-manno-heptose 7-phosphate + ATP = D-glycero-beta-D-manno-heptose 1,7-bisphosphate + ADP + H(+) [RHEA:27473]
  D-glycero-beta-D-manno-heptose 1-phosphate + ATP + H(+) = ADP-D-glycero-beta-D-manno-heptose + diphosphate [RHEA:27465]
  Evidence for the pathway: by sequence model
